Regulator: DAL82
Species: Saccharomyces cerevisiae S288C
Database: Saccharomyces Genome Database
Regulator gene: YNL314W, Dal82p

Targets (59):
- SNR52 (snR52), ncRNA: chromatin immunoprecipitation-chip
- DSF2 (YBR007C), Dsf2p: microarray RNA expression level
- GIP1 (YBR045C), protein phosphatase regulator GIP1: microarray RNA expression level
- IST2 (YBR086C), Ist2p: chromatin immunoprecipitation-chip
- RFC5 (YBR087W), replication factor C subunit 5: chromatin immunoprecipitation-chip
- HSP30 (YCR021C), Hsp30p: microarray RNA expression level
- PTC1 (YDL006W), type 2C protein phosphatase PTC1: microarray RNA expression level
- UGA3 (YDL170W), Uga3p: chromatin immunoprecipitation-chip
- GLT1 (YDL171C), glutamate synthase (NADH): chromatin immunoprecipitation-chip
- YDL187C: microarray RNA expression level
- PST2 (YDR032C), flavodoxin-like fold family protein: chromatin immunoprecipitation-chip
- MRH1 (YDR033W), Mrh1p: chromatin immunoprecipitation-chip
- YDR042C, uncharacterized protein: chromatin immunoprecipitation-chip
- OCA6 (YDR067C), protein-tyrosine-phosphatase: chromatin immunoprecipitation-chip
- DOS2 (YDR068W), Dos2p: chromatin immunoprecipitation-chip
- AGE1 (YDR524C), GTPase-activating protein AGE1: chromatin immunoprecipitation-chip
- YDR524C-B, uncharacterized protein: chromatin immunoprecipitation-chip
- YDR524W-C, uncharacterized protein: chromatin immunoprecipitation-chip
- SNA2 (YDR525W-A), Sna2p: chromatin immunoprecipitation-chip
- RBA50 (YDR527W), Rba50p: chromatin immunoprecipitation-chip
- STL1 (YDR536W), glucose-inactivated glycerol proton symporter STL1: microarray RNA expression level
- ACA1 (YER045C), Aca1p: chromatin immunoprecipitation-chip
- SPO73 (YER046W), Spo73p: chromatin immunoprecipitation-chip
- GLC7 (YER133W), type 1 serine/threonine-protein phosphatase catalytic subunit GLC7: chromatin immunoprecipitation-chip
- HFM1 (YGL251C), DNA helicase: microarray RNA expression level
- PRP38 (YGR075C), U4/U6-U5 snRNP complex subunit PRP38: chromatin immunoprecipitation-chip
- TRS65 (YGR166W), Trs65p: chromatin immunoprecipitation-chip
- PCL5 (YHR071W), Pcl5p: chromatin immunoprecipitation-chip
- REC104 (YHR157W), Rec104p: microarray RNA expression level
- INA22 (YIR024C), Ina22p: chromatin immunoprecipitation-chip
- MND2 (YIR025W), Mnd2p: chromatin immunoprecipitation-chip
- DAL1 (YIR027C), allantoinase: chromatin immunoprecipitation-chip
- DAL4 (YIR028W), allantoin permease: chromatin immunoprecipitation-chip
- DAL2 (YIR029W), allantoicase: chromatin immunoprecipitation-chip
- DCG1 (YIR030C), Dcg1p: chromatin immunoprecipitation-chip
- DAL7 (YIR031C), malate synthase DAL7: chromatin immunoprecipitation-chip
- NET1 (YJL076W), Net1p: microarray RNA expression level
- YKL096C-B, uncharacterized protein: chromatin immunoprecipitation-chip
- CWP2 (YKL096W-A), Cwp2p: chromatin immunoprecipitation-chip
- SSH4 (YKL124W), Ssh4p: chromatin immunoprecipitation-chip
- CCW12 (YLR110C), Ccw12p: microarray RNA expression level
- PDC5 (YLR134W), indolepyruvate decarboxylase 5: chromatin immunoprecipitation-chip
- SEN1 (YLR430W), DNA/RNA helicase SEN1: chromatin immunoprecipitation-chip
- CAR2 (YLR438W), ornithine-oxo-acid transaminase: microarray RNA expression level
- HOR7 (YMR251W-A), Hor7p: chromatin immunoprecipitation-chip
- PET111 (YMR257C), Pet111p: chromatin immunoprecipitation-chip
- CUE1 (YMR264W), Cue1p: chromatin immunoprecipitation-chip
- HRB1 (YNL004W), mRNA-binding protein: chromatin immunoprecipitation-chip
- MRP7 (YNL005C), mitochondrial 54S ribosomal protein bL27m MRP7: chromatin immunoprecipitation-chip
- NAM9 (YNL137C), mitochondrial 37S ribosomal protein uS4m NAM9: microarray RNA expression level
- PRM1 (YNL279W), pheromone-regulated protein PRM1: chromatin immunoprecipitation-chip
- ERG24 (YNL280C), delta(14)-sterol reductase: chromatin immunoprecipitation-chip
- YNL324W: microarray RNA expression level
- CMK2 (YOL016C), calmodulin-dependent protein kinase CMK2: microarray RNA expression level
- FRE7 (YOL152W), putative ferric-chelate reductase: chromatin immunoprecipitation-chip
- PDE2 (YOR360C), 3',5'-cyclic-nucleotide phosphodiesterase PDE2: chromatin immunoprecipitation-chip
- YOR385W, uncharacterized protein: microarray RNA expression level
- NOC4 (YPR144C), ribosome biosynthesis protein NOC4: chromatin immunoprecipitation-chip
- ASN1 (YPR145W), asparagine synthase (glutamine-hydrolyzing) 1: chromatin immunoprecipitation-chip
